Relations of Homo sapiens PLAU in PhosphoSitePlus, through Pathway Commons

PLAU has its phosphorylation controlled by PRKCA [PMID 9151681, 9765311, 18844213].